Curated chemical-gene interactions, Comparative Toxicogenomics Database
Organism: Xenopus laevis

The compound results in increased activity of protein:
- THRB (PMID 28728110)

Interactions in context:
- the compound inhibits the reaction [[6-fluorotestosterone co-treated with Norgestrel] binds to and results in increased activity of AR.L protein] (PMID 33049310)
- the compound binds to and results in increased activity of ESR1.L protein (PMID 33049310)
- the compound binds to and results in increased activity of ESR2.L protein (PMID 33049310)

Compound: triphenyl phosphate (MeSH C005445)
